A tailoring enzyme of natural product biosynthesis.

Cofactors: Heme, Fe

Reaction 1: biaryl bond formation. Installs biaryl crosslinks
  CC[C@@H](C)[C@@H](NC(=O)[C@@H](Cc1ccc(O)cc1)NC(=O)[C@H](N)Cc1c[nH]c2ccccc12)C(=O)N[C@H](Cc1c[nH]c2ccccc12)C(=O)N[C@H](Cc1ccc(O)cc1)C(=O)O => CCC(C)[C@@H]1NC(=O)[C@@H]2Cc3ccc(O)c(c3)-n3cc(c4cc(ccc43)[C@@]34C[C@H]5C(=O)N[C@H](C(=O)O)Cc6ccc(cc6)Oc6cccc3c6N[C@@H]4N5C1=O)C[C@H](N)C(=O)N2 [intermediate]
  reaction SMARTS: [#6:1]-[#6:2]-[#6@@H:3](-[#6:4])-[#6@@H:5](-[#7:6]-[#6:7](=[O:8])-[#6@@H:9](-[#6:10]-[c:11]1[c:12][c:13][c:14](-[#8:15])[c:16][c:17]1)-[#7:18]-[#6:19](=[O:20])-[#6@H:21](-[#7:22])-[#6:23]-[c:24]1[c:25][n:26][c:27]2[c:28][c:29][c:30][c:31][c:32]12)-[#6:33](=[O:34])-[#7:35]-[#6@H:36](-[#6:37]-[c:38]1[c:39][n:40][c:41]2[c:42][c:43][c:44][c:45][c:46]12)-[#6:47](=[O:48])-[#7:49]-[#6@H:50](-[#6:51]-[c:52]1[c:53][c:54][c:55](-[#8:56])[c:57][c:58]1)-[#6:59](-[#8:60])=[O:61]>>[#6:1]-[#6:2]-[#6:3](-[#6:4])-[#6@@H:5]-1-[#7:6]-[#6:7](=[O:8])-[#6@@H:9]-2-[#6:10]-[c:11]3[c:12][c:13][c:14](-[#8:15])[c:16]([c:17]3)-[n:18]3[c:19][c:20](-[#6:21]-[#6@H:22](-[#7:23])-[#6:24](=[O:25])-[#7:26]-2)[c:27]2[c:28][c:29]([c:30][c:31][c:32]32)[C@:33]23[#6:34]-[#6@@H:35]-4-[#7:36](-[#6@H:37]2-[#7:38]-[c:39]2[c:40]3[c:41][c:42][c:43][c:44]2-[#8:45]-[c:46]2[c:47][c:48][c:49](-[#6:50]-[#6@H:51](-[#7:52]-[#6:53]-4=[O:54])-[#6:55](-[#8:56])=[O:57])[c:58][c:59]2)-[#6:60]-1=[O:61]
  evidence: Heterologous expression; doi:10.1101/2023.11.03.565440

References: doi:10.1101/2023.11.03.565440

The enzyme is LauB1, Cytochrome P450 (MITE MITE0000172; uniprot A0A160P4S3, genpept BAU86124.1).